Relations of Homo sapiens PIGC in KEGG, through Pathway Commons
The pairs below are inferred automatically from reactions and complexes. Any citations are for those, not for the pair itself.

PIGC catalyses a step that follows the step catalysed by B3GLCT; B4GALT5; ENTPD3; EXTL3; GBGT1; GCNT3; GCNT4; GXYLT1; GYS2; LFNG; MBOAT7 [PMID 8900170, 9463366, 10944123, 16162815, 18094042, 18772128]; MGAT5B; OGT; PLOD3; PNPT1; POGLUT1; POMGNT1.
PIGC catalyses a step that precedes the step catalysed by AK3; B3GLCT; ENTPD3; ENTPD5; EXTL3; GBGT1; GCNT3; GCNT4; GXYLT1; LFNG; MGAT5B; OGT; PLOD3; PNPT1; POGLUT1; POMGNT1.